Organism: Homo sapiens

Complexes listed under this subunit:
- [this subunit] x3 [PDB; PDB:4cdf, PDB:6rne, PDB:4cdd, PDB:1k3b, PDB:4cdc, PDB:2djf, PDB:4oem, PDB:6ic6]

Subunit: CTSC